Pathway: L-tryptophan degradation via kynurenine pathway
Organism: Burkholderia pseudomallei (strain 1710b)

Class: Amino-acid degradation

Sub-pathway: L-kynurenine from L-tryptophan
Step 1 of 2: Tryptophan 2,3-dioxygenase, gene kynA (BURPS1710b_1053), UniProt Q3JVD8, EC 1.13.11.11
  L-tryptophan + O2 = N-formyl-L-kynurenine [RHEA:24536]
  Cofactors: heme
  Evidence for the pathway: by sequence model
Step 2 of 2: Kynurenine formamidase, gene kynB (BURPS1710b_1055), UniProt Q3JVD6, EC 3.5.1.9
  N-formyl-L-kynurenine + H2O = L-kynurenine + formate + H(+) [RHEA:13009]
  Cofactors: Zn(2+)
  Evidence for the pathway: by sequence model
